Mitochondrial pathway: TIM23 presequence pathway
Species: Homo sapiens
Database: MitoCarta3.0 (Rath et al. 2021, PMID:33174596)
Parent terms: is a Protein import and sorting

Members (6):
- ROMO1 (reactive oxygen species modulator 1): (inner membrane)
- TIMM17A (translocase of inner mitochondrial membrane 17A): (inner membrane)
- TIMM17B (translocase of inner mitochondrial membrane 17B): (inner membrane)
- TIMM21 (translocase of inner mitochondrial membrane 21): (inner membrane)
- TIMM23 (translocase of inner mitochondrial membrane 23): (inner membrane)
- TIMM50 (translocase of inner mitochondrial membrane 50): (inner membrane)
